Pathway figure: Therapeutic potential of anti-IL-1 agents in hidradenitis suppurativa
Paper: Therapeutic Potential of IL-1 Antagonism in Hidradenitis Suppurativa. Laura Calabrese, et al. Biomolecules. 2024 Feb;14(2). PMC10887283, F2
Candidate Homo sapiens genes, from OCR of the figure and alias matching: IL1A, IL1B, IL1R1, IL36A, IL36B, MYD88, IRAK4, IRAK1, IRAK2, CD80, CD83, CXCL2, CCL20, CXCL8, CXCL1

Caption: Therapeutic potential of anti-IL-1 agents in hidradenitis suppurativa. Several targeted agents are currently available or under investigation for the treatment of HS, investigating the potential benefits of blocking the IL-1 signaling pathway at various levels. IL-1 and IL-36, by binding their respective receptor complexes, are able to induce the expression of downstream genes, mostly transducing proinflammatory mediators. Two monoclonal antibodies canakinumab and lutikizumab primarily target IL-1β. MEDI8968 and anakinra exert their action by inhibiting the IL-1R1 receptor, thus preventing its activation by both IL-1α and IL-1β. Spesolimab and imsidolimab are two agents selectively targeting the IL-36 receptor. Lastly, zimlovisertib and KT-474 target IRAK4, thereby blocking the downstream inflammatory cascade. AMPs, antimicrobial peptides; CCL, chemokine (C-C motif) ligand; CD, cluster of differentiation; CXCL, chemokine (C-X-C motif) ligand; HLA-DR, human leucocyte antigen-DR isotype; IL, interleukin; IFN, interferon; IRAK, interleukin receptor-associated kinase; MYD, myeloid differentiation primary response 88; TNF, tumor necrosis factor; TRAF, tumor necrosis factor receptor-associated factor
